6-methylsalicylic acid synthase (gene ATX, UniProt Q0CJ59, HMDBP14451); also called 6-MSAS, Polyketide synthase atX, Terreic acid biosynthesis protein X

Organism: Aspergillus terreus NIH2624
EC: 2.3.1.165
Specific function: 6-methylsalicylic acid synthase; part of the gene cluster that mediates the biosynthesis of terreic acid, a quinone epoxide inhibitor of Bruton's tyrosine kinase (PubMed:24534845, PubMed:25265334). The first step of the pathway is the synthesis of 6-methylsalicylic acid (6-MSA) by the 6-methylsalicylic acid synthase atX (PubMed:9003280, PubMed:9438344, PubMed:25265334). In the biosynthesis of 6-MSA, atX utilizes one acetyl-CoA and three malonyl-CoAs as its substrates and catalyzes a series of programmed reactions including Claisen condensation, dehydration, reduction, and cyclization to yield 6-MSA (PubMed:9003280, PubMed:9438344, PubMed:25265334). The 6-methylsalicylic acid decarboxylase atA then catalyzes the decarboxylative hydroxylation of 6-MSA to 3-methylcatechol (PubMed:25265334). The next step is the conversion of 3-methylcatechol to terremutin via several oxidation steps involving the cytochrome P450 monooxygenase atE and probably also the cytochrome P450 monooxygenase atG (PubMed:25265334). Lastly, atC is required for the oxidation of terremutin to terreic acid (PubMed:25265334). No function could be assigned to atD yet, although it is involved in the biosynthesis of terreic acid (PubMed:25265334).
Domains: Acyl_transf_1 (PF00698), ketoacyl-synt (PF00109), Ketoacyl-synt_C (PF02801), KR (PF08659), PP-binding (PF00550), PS-DH (PF14765), KAsynt_C_assoc (PF16197)

Associated metabolites:
Terreic acid

Gene Ontology:
Biological process: fatty acid biosynthetic process
Molecular function: oxidoreductase activity; 3-oxoacyl-[acyl-carrier-protein] synthase activity; 6-methylsalicylic acid synthase activity; phosphopantetheine binding

References:
PMID 9003280, PMID 9438344, PMID 10051623, PMID 24534845, PMID 25265334, PMID 23686727